Drug: Levoketoconazole (USAN/INN)
KEGG drug D10950
Also called: Recorlev (TN)

## Properties
  Formula: C26H28Cl2N4O4
  Exact mass: 530.1488
  Mol weight: 531.43

## Efficacy
  Cortisol and testosterone synthesis inhibitor

## Diseases
  Cushing's syndrome

## Targets
  CYP11B1
  CYP11A1
  CYP17A1

## Pathways of the targets
  Steroid hormone biosynthesis (hsa00140)
  Cortisol synthesis and secretion (hsa04927)
  Cushing syndrome (hsa04934)

## Networks
  CRH-ACTH-cortisol signaling (nt06310)
  Cushing syndrome (nt06360)

## Classification
  Anatomical Therapeutic Chemical (ATC) classification > H SYSTEMIC HORMONAL PREPARATIONS, EXCL. SEX HORMONES AND INSULINS > H02 CORTICOSTEROIDS FOR SYSTEMIC USE > H02C ANTIADRENAL PREPARATIONS > H02CA Anticorticosteroids > H02CA04 Levoketoconazole
  USP drug classification > Hormonal Agents, Suppressant (Pituitary) > Levoketoconazole
  Target-based classification of drugs > Enzymes > Oxidoreductases (EC1) > Cytochrome P450 > CYP17A1
  Target-based classification of drugs > Enzymes > Oxidoreductases (EC1) > Cytochrome P450 > CYP11B1
  Target-based classification of drugs > Enzymes > Oxidoreductases (EC1) > Cytochrome P450 > CYP11A1

## Comment
  Treatment of Cushing's syndrome
  ATC code: H02CA04
  Product: D10950<US>

## Cross-references
  CAS: 142128-57-2
  PubChem: 342581802
  PDB-CCD: KLN[PDBj]
